SynGO synapse annotation of Napb
Organism: Rattus norvegicus
Type: Gene Ontology causal activity model
Rationale: SNAP= soluble N-ethylmaleimide fusion protein attachment protein. Subcellular fractionation and Western Blot with an isoform-specific antibody against beta-SNAP indicates that beta-SNAP is present in membrane and soluble fractions of synaptosomes (Fig.3). Immunohistochemical analysis indicates the presence of betaSNAP predominantly in synapse-rich regions (e.g. stratum radiatum in the hippocampus, Fig. 4). Pre-embedding electron microscopy of tissue sections and crude synaptic membranes indicates the presence of beta-SNAP in presynaptic plasma membranes, but also postsynaptic densities (Fig. 5+6). Isoform-specific anti-SNAP antibodies were raised to the sequence: C)SIQGDGEGDGDLK (anti-β-SNAP, residues 286-298 of β-SNAP). Immunoblotting analysis demonstrates the specificity of the antibody (Fig.1). Experimental description: Subcellular fractions of rat brain homogenate were prepared according to procedures originally described by...
Gene products: Napb

Annotated activities:
1. activity of Napb [cell fractionation, electron microscopy, immunodetection assay, microscopy, qualitative western immunoblotting: PMID 11718992]
   occurs in: presynapse (part of brain) [PMID 11718992]